Overexpressed WDR3 induces the activation of Hippo pathway by interacting with GATA4 in pancreatic cancer
Overexpressed WDR3 induces the activation of Hippo pathway by interacting with GATA4 in pancreatic cancer. Wenjie Su, et al. J Exp Clin Cancer Res. 2021;40:88. PMC7923337, F8

Overexpressed WDR3 induces the activation of Hippo pathway by interacting with GATA4 in pancreatic cancer. The overexpressed WDR3 promoted the nuclear translocation of GATA4 and increased the binding of GATA4 to the promoter of YAP1 by interacting with GATA4 in pancreatic cancer cells. As a transcription factor, the binding of GATA4 to the promoter of YAP1 induced the expression of YAP1. The upregulation of YAP1, the main effector of the Hippo signaling pathway, resulted in the activation of the Hippo pathway signaling and the overexpression of downstream effector genes, CTGF and CYR61. Finally, the cell proliferation and invasion were promoted

Possible Homo sapiens genes, matched automatically to the figure's text: GATA4, WDR3, YAP1
